Oxfendazole (USP/INN)
KEGG drug D05291
Also called: Synanthic [veterinary] (TN)

Properties:
Formula: C15H13N3O3S
Exact mass: 315.0678
Mol weight: 315.347

Efficacy:
Anthelmintic

Comment:
Benzimidazole derivative
Same as: C21882

Cross-references:
CAS: 53716-50-0
PubChem: 47206994
LigandBox: D05291
NIKKAJI: J10.835I
